THAH, Cytochrome P450 (MITE MITE0000133; uniprot D7MKC1, genpept EFH41844.1)

Cofactors: Heme, Fe
Previously referenced retired MIBiG ID BGC0002857.

Reaction 1: hydroxylation. Hydroxylates the intermediate in the thalianin pathway in Arabidopsis thaliana ssp. lyrata
  CC(C)=CCC/C(C)=C/CC[C@@H](C)[C@@]1(C)CCC2=C1CC[C@H]1C(C)(C)[C@@H](O)CC[C@]21C => CC(C)=CCCC(C)=CCC[C@@H](C)[C@@]1(C)CCC2=C1[C@@H](O)C[C@H]1C(C)(C)[C@@H](O)CC[C@]21C (Hydroxylates Thalianol to (+)-3beta,7beta-thalianol) [intermediate]
  reaction SMARTS: [#6:1]-[#6:2](=[#6:4]-[#6:5]-[#6:6]-[#6:7](=[#6:9]-[#6:10]-[#6:11]-[#6@:12](-[#6@@:14]1(-[#6:19]2-[#6:20]-[#6:21]/[#6@@:22]3-[#6@@:30](/[#6:31])(-[#6:18]=2-[#6:17]-[#6:16]-1)-[#6:29]-[#6:28]-[#6@:26](/[#8:27])-[#6:23]-3(-[#6:25])-[#6:24])/[#6:15])\[#6:13])-[#6:8])-[#6:3]>>[#6:3]-[#6:2](=[#6:4]-[#6:5]-[#6:6]-[#6:7](=[#6:9]-[#6:10]-[#6:11]-[#6@:12](-[#6@@:14]1(-[#6:19]2-[#6@:20](-[#6:21]/[#6@@:22]3-[#6@@:30](/[#6:31])(-[#6:18]=2-[#6:17]-[#6:16]-1)-[#6:29]-[#6:28]-[#6@:26](/[#8:27])-[#6:23]-3(-[#6:25])-[#6:24])/[#8])/[#6:15])\[#6:13])-[#6:8])-[#6:1]
  evidence: Heterologous expression; doi:10.1038/s41467-020-19153-6

References: doi:10.1038/s41467-020-19153-6